V-type proton ATPase subunit c' (VMA11, YPL234C, UniProt P32842); also called V-ATPase subunit c', Proteolipid protein VMA11, V-ATPase 16 kDa proteolipid subunit 2, Vacuolar proton pump c' subunit

Organism: Saccharomyces cerevisiae S288C
Location: Vacuole membrane; Multi-pass membrane protein
General function: Energy production and conversion
Specific function: Proton-conducting pore forming subunit of the membrane integral V0 complex of vacuolar ATPase. V-ATPase is responsible for acidifying a variety of intracellular compartments in eukaryotic cells

Gene Ontology
Component: proton-transporting two-sector ATPase complex, proton-transporting domain; proton-transporting V-type ATPase, V0 domain; macromolecular complex; protein complex
Function: monovalent inorganic cation transmembrane transporter activity; hydrogen ion transmembrane transporter activity; transporter activity; transmembrane transporter activity; substrate-specific transmembrane transporter activity; ion transmembrane transporter activity; cation transmembrane transporter activity; inorganic cation transmembrane transporter activity
Process: nitrogen compound metabolic process; cellular nitrogen compound metabolic process; nucleobase, nucleoside, nucleotide and nucleic acid metabolic process; nucleobase, nucleoside and nucleotide metabolic process; nucleoside phosphate metabolic process; nucleotide metabolic process; purine nucleotide metabolic process; metabolic process; purine nucleotide biosynthetic process; purine nucleoside triphosphate biosynthetic process; purine ribonucleoside triphosphate biosynthetic process; ATP biosynthetic process; ATP synthesis coupled proton transport

References
PMID 1837023, PMID 2192255, PMID 9169875, PMID 17322287, PMID 9030535, PMID 14562106, PMID 16847258